NrdR regulon
Streptococcus equi subsp. zooepidemicus MGCS10565, RegPrecise 3

Biological process: Deoxyribonucleotide biosynthesis
Effector: Deoxyribonucleotides
Regulator family: NrdR
Regulator locus tag: Sez_1664
Regulog: NrdR - Streptococcaceae
Regulator type: Transcription factor
Regulation mode: repressor
Size: 9 genes in 3 operons
Method: comparative genomics reconstruction; positions are relative to the first gene's start codon

Regulated operons:
Operon nrdD-SDEG_2077-ysjB-SAG2083-nrdG
  Sites: AATCAATATATTGTGT at -91 (score 5.7); ACACAATATATTGATT at -59 (score 5.8)
  nrdD (Sez_1861): Ribonucleotide reductase of class III (anaerobic), large subunit (EC 1.17.4.2)
  SDEG_2077 (Sez_1860): Conserved hypothetical protein
  ysjB (Sez_1859): Predicted oxidoreductase
  SAG2083 (Sez_1858): Predicted acetyltransferase (EC 2.3.1.-)
  nrdG (Sez_1857): Ribonucleotide reductase of class III (anaerobic), activating protein (EC 1.97.1.4)
Operon nrdF1-nrdI1-nrdE1
  Sites: AATCTATATATTGTAT at -306 (score 5.2); GCACTATATATTGTGT at -274 (score 5.5)
  nrdF1 (Sez_0524): Ribonucleotide reductase of class Ib (aerobic), beta subunit (EC 1.17.4.1)
  nrdI1 (Sez_0525): Ribonucleotide reduction protein NrdI
  nrdE1 (Sez_0526): Ribonucleotide reductase of class Ib (aerobic), alpha subunit (EC 1.17.4.1)
Operon ndrH
  Site: CCACAATATCTTGTGC at -166 (score 5.1)
  ndrH (Sez_0763): Glutaredoxin-like protein NrdH
